# Sarecycline hydrochloride (USAN)
KEGG drug D10667
Also called: Seysara (TN)

Properties
- Formula: C24H29N3O8. HCl
- Exact mass: 523.1721
- Mol weight: 523.96

Efficacy
- Antibacterial

Diseases
- Acne vulgaris

Class
- Antibacterial
- DG01197  Tetracycline antibiotic

Classification
- Anatomical Therapeutic Chemical (ATC) classification > J ANTIINFECTIVES FOR SYSTEMIC USE > J01 ANTIBACTERIALS FOR SYSTEMIC USE > J01A TETRACYCLINES > J01AA Tetracyclines > J01AA14 Sarecycline
- USP drug classification > Antibacterials > Tetracyclines > Sarecycline
- Drug groups > Antibacterial > DG01197  Tetracycline antibiotic > DG01848  Sarecycline
- Drug classes > Antibacterial > DG01197  Tetracycline antibiotic
- Antimicrobials > Antibacterials > Protein biosynthesis inhibitor > Tetracycline

Comment
- ATC code: J01AA14
- Chemical structure group: DG01848
- Product (DG01848): D10667<US>

Cross-references
- CAS: 1035979-44-2
- PubChem: 254741628
